Reaction: Di-myo-inositol 1,1' phosphate (MNXM148216) + phosphate (MNXM9) = Phospho-di-myo-inositol 1,1' phosphate (MNXM148435) + H2O (WATER)
Not balanced or not checked.
Compounds:
- Di-myo-inositol 1,1' phosphate (MNXM148216; biggM:dip_d_d)
- phosphate (MNXM9; chebi:43474), HO4P, charge -2, SMILES [H]OP(=O)([O-])[O-]
- Phospho-di-myo-inositol 1,1' phosphate (MNXM148435; biggM:pdip_d_d)
- H2O (WATER; mnx:WATER), H2O, charge 0, SMILES [H]O[H]

The same reaction in each source database:
- BiGG: Phosphate + Di-myo-inositol 1,1' phosphate = H2O H2O + Phospho-di-myo-inositol 1,1' phosphate

Names: Myo-inositol 1-phosphatase

Source identifiers: BiGG IMP
MetaNetX MNXR100828
